RHEA:57184: methylglyoxal + L-cysteinyl-[protein] = S-(1-hydroxy-2-oxopropyl)-L-cysteinyl-[protein]

Left side:
- methylglyoxal: CHEBI:17158; formula C3H4O2, charge 0; SMILES CC(=O)C=O
- L-cysteinyl-[protein]: GENERIC:10131; reactive part L-cysteine residue (CHEBI:29950)
Right side:
- S-(1-hydroxy-2-oxopropyl)-L-cysteinyl-[protein]: GENERIC:12430; reactive part S-(1-hydroxy-2-oxopropyl)-L-cysteine residue (CHEBI:131710)
Reaction SMILES (left to right): [H]C(=O)C(C)=O.*N[C@@H](CS)C(*)=O>>*N[C@@H](CSC(O)C(C)=O)C(*)=O
Status: approved, chemically balanced.
Cross-references: EcoCyc RXN-17633; MetaCyc RXN-17633
Comment: This reaction can occur spontaneously.

Literature: PMID:20963454, PMID:23334546, PMID:25416785, PMID:29231845, PMID:18533367
